PDCD4 (programmed cell death 4)
Homo sapiens, CollecTRI2

Regulator class: candidate transcription cofactor
Content: signed links from curated resources and from text mining of abstracts (ExTRI2); counts in brackets are statements of an increase or a decrease

Activated targets (25):
- IL6 (interleukin 6): ExTRI2 (6 up, 5 down); PMID 27843203, 19946272, 30936987, 26891257, 23281820, 26936421, 22986533, 34772918 and 1 more
- TNF (tumor necrosis factor): ExTRI2 (3 up, 1 down); PMID 27843203, 25116352, 20607724, 26936421
- TGFB1 (transforming growth factor beta 1): ExTRI2 (3 up, 0 down); PMID 25097194, 32040481
- BAX (BCL2 associated X, apoptosis regulator): ExTRI2 (3 up, 1 down); PMID 34613548, 31423204, 20735432, 32474742, 34721695
- CDKN1B (cyclin dependent kinase inhibitor 1B): ExTRI2; PMID 17259349
- RB1 (RB transcriptional corepressor 1): ExTRI2 (2 up, 0 down); PMID 25520758
- SLC2A2 (solute carrier family 2 member 2): ExTRI2; PMID 35729232
- RBPJ (recombination signal binding protein for immunoglobulin kappa J region): ExTRI2; PMID 36522523
- EIF4G2 (eukaryotic translation initiation factor 4 gamma 2): ExTRI2; PMID 17259349
- CASP3 (caspase 3): ExTRI2 (2 up, 1 down); PMID 21959934, 32195018, 24732886
- DCTN6 (dynactin subunit 6): ExTRI2 (3 up, 0 down); PMID 27476679, 22272332, 17259349
- STC1 (stanniocalcin 1): ExTRI2; PMID 28655163
- TIMP2 (TIMP metallopeptidase inhibitor 2): ExTRI2 (3 up, 0 down); PMID 21775132, 18386173
- IL17A (interleukin 17A): ExTRI2; PMID 26166769
- MIR184 (microRNA 184): ExTRI2; PMID 24157866
- NOS2 (nitric oxide synthase 2): ExTRI2; PMID 34036390
- CCL3 (C-C motif chemokine ligand 3): ExTRI2; PMID 34917083
- CDH1 (cadherin 1): ExTRI2 (7 up, 2 down); PMID 19784072, 17828298, 27323401, 21775132, 32195018, 25144746
- BID (BH3 interacting domain death agonist): ExTRI2; PMID 24646523
- ARG1 (arginase 1): ExTRI2 (3 up, 0 down); PMID 25097194
- RELA (RELA proto-oncogene, NF-kB subunit): ExTRI2; PMID 34036390
- CASP8 (caspase 8): ExTRI2; PMID 29434838
- TNFRSF9 (TNF receptor superfamily member 9): ExTRI2; PMID 31288148
- COL11A2 (collagen type XI alpha 2 chain): ExTRI2; PMID 32195018
- CDKN1A (cyclin dependent kinase inhibitor 1A): ExTRI2 (6 up, 6 down); PMID 18427550, 30687637, 27476679, 15317660, 22586265, 22272332, 25169428, 29434838 and 1 more

Repressed targets (75):
- ABCB1 (ATP binding cassette subfamily B member 1): ExTRI2; PMID 34499772
- ABCB6 (ATP binding cassette subfamily B member 6 (LAN blood group)): ExTRI2; PMID 26418978
- ABCC5 (ATP binding cassette subfamily C member 5): ExTRI2; PMID 26418978
- ABCG2 (ATP binding cassette subfamily G member 2 (JR blood group)): ExTRI2 (0 up, 2 down); PMID 33569416
- ACTA1 (actin alpha 1, skeletal muscle): ExTRI2; PMID 36522523
- AKT1 (AKT serine/threonine kinase 1): ExTRI2 (0 up, 6 down); PMID 27533461, 29635890, 22272332, 33052635, 22393466, 25016284, 27454120
- ANGPT2 (angiopoietin 2): ExTRI2 (1 up, 1 down); PMID 22289349
- ARF4 (ARF GTPase 4): ExTRI2; PMID 28760826
- ATG5 (autophagy related 5): ExTRI2 (0 up, 4 down); PMID 23486359, 33831322, 36154574
- BCL2 (BCL2 apoptosis regulator): ExTRI2 (0 up, 4 down); PMID 24157866, 32474742, 20735432, 31423204
- BCL2L1 (BCL2 like 1): ExTRI2; PMID 23965755
- BDNF (brain derived neurotrophic factor): ExTRI2 (0 up, 2 down); PMID 32203159, 34772918
- CCL1 (C-C motif chemokine ligand 1): ExTRI2; PMID 20607724
- CCL20 (C-C motif chemokine ligand 20): ExTRI2; PMID 20607724
- CCND1 (cyclin D1): ExTRI2 (3 up, 11 down); PMID 22393466, 26703592, 31243990, 36230970, 27031966, 27270423, 26802652
- CD274 (CD274 molecule): ExTRI2; PMID 35295718
- CD44 (CD44 molecule (IN blood group)): ExTRI2; PMID 26418978
- CDC25A (cell division cycle 25A): ExTRI2; PMID 25990966
- CDK1 (cyclin dependent kinase 1): ExTRI2 (0 up, 3 down); PMID 15317660
- CDK4 (cyclin dependent kinase 4): ExTRI2 (0 up, 2 down); PMID 26802652, 16024603
- CFLAR (CASP8 and FADD like apoptosis regulator): ExTRI2; PMID 20595005
- CHGA (chromogranin A): ExTRI2; PMID 18549351
- CXCL8 (C-X-C motif chemokine ligand 8): ExTRI2 (1 up, 2 down); PMID 23281820
- CXCR4 (C-X-C motif chemokine receptor 4): ExTRI2; PMID 23450345
- EIF3H (eukaryotic translation initiation factor 3 subunit H): ExTRI2 (0 up, 2 down); PMID 32064160
- EIF4A1 (eukaryotic translation initiation factor 4A1): ExTRI2; PMID 12482958
- EIF4A2 (eukaryotic translation initiation factor 4A2): ExTRI2 (0 up, 3 down); PMID 25320244, 33027666, 12482958
- ENG (endoglin): ExTRI2; PMID 27031966
- FOS (Fos proto-oncogene, AP-1 transcription factor subunit): ExTRI2 (0 up, 4 down); PMID 27422860, 21273303, 12802278
- IFNG (interferon gamma): ExTRI2; PMID 20607724
- IL10 (interleukin 10): ExTRI2 (2 up, 8 down); PMID 26166769, 31288148, 22628023, 24982420, 20607724, 19946272, 26936421
- IL1B (interleukin 1 beta): ExTRI2 (1 up, 1 down); PMID 34772918, 22986533
- ISG15 (ISG15 ubiquitin like modifier): ExTRI2; PMID 22586265
- JUN (Jun proto-oncogene, AP-1 transcription factor subunit): ExTRI2 (1 up, 5 down); PMID 15334056, 25169428, 30334373, 29512740, 24157866, 33569416
- KEAP1 (kelch like ECH associated protein 1): ExTRI2 (3 up, 1 down); PMID 32195018
- LOX (lysyl oxidase): ExTRI2 (0 up, 5 down); PMID 20498644
- MAF (MAF bZIP transcription factor): ExTRI2 (1 up, 1 down); PMID 24982420
- MAP4K1 (mitogen-activated protein kinase kinase kinase kinase 1): ExTRI2 (0 up, 9 down); PMID 22801218, 16449643, 21775132
- MAPK3 (mitogen-activated protein kinase 3): ExTRI2; PMID 22200873
- MAPK8 (mitogen-activated protein kinase 8): ExTRI2 (0 up, 2 down); PMID 21775132, 29512740
- MIR499A (microRNA 499a): ExTRI2; PMID 31235478
- MMP1 (matrix metallopeptidase 1): ExTRI2; PMID 36522523
- MMP2 (matrix metallopeptidase 2): ExTRI2; PMID 23450345
- MMP3 (matrix metallopeptidase 3): ExTRI2; PMID 22986533
- MMP9 (matrix metallopeptidase 9): ExTRI2 (1 up, 3 down); PMID 27533461, 36522523, 31423204, 33097608
- MTOR (mechanistic target of rapamycin kinase): ExTRI2; PMID 33052635
- MYC (MYC proto-oncogene, bHLH transcription factor): ExTRI2 (0 up, 8 down); PMID 24157866, 19784072, 25990966, 17259349, 27323401
- NANOG (Nanog homeobox): ExTRI2; PMID 27031966
- NFE2L2 (NFE2 like bZIP transcription factor 2): ExTRI2 (0 up, 2 down); PMID 25169428, 32195018
- NR1H3 (nuclear receptor subfamily 1 group H member 3): ExTRI2 (0 up, 2 down); PMID 23990362
- ODC1 (ornithine decarboxylase 1): ExTRI2 (0 up, 2 down); PMID 11314000, 16024603
- PCSK1 (proprotein convertase subtilisin/kexin type 1): ExTRI2 (0 up, 3 down); PMID 18549351
- PLAU (plasminogen activator, urokinase): ExTRI2; PMID 22986533
- PLAUR (plasminogen activator, urokinase receptor): ExTRI2 (0 up, 9 down); PMID 19836969, 19784072, 17297470, 27323401
- POU5F1 (POU class 5 homeobox 1): ExTRI2; PMID 27031966
- PPARA (peroxisome proliferator activated receptor alpha): ExTRI2; PMID 35051553
- PTEN (phosphatase and tensin homolog): ExTRI2 (1 up, 1 down); PMID 22272332, 32427870
- PTGS2 (prostaglandin-endoperoxide synthase 2): ExTRI2 (1 up, 1 down); PMID 30334373, 34036390, 22986533
- PTK2B (protein tyrosine kinase 2 beta): ExTRI2; PMID 22272332
- RPS6KB1 (ribosomal protein S6 kinase B1): ExTRI2 (0 up, 4 down); PMID 25573956, 33052635
- SCG2 (secretogranin II): ExTRI2; PMID 18549351
- SLFN5 (schlafen family member 5): ExTRI2; PMID 22586265
- SNAI1 (snail family transcriptional repressor 1): ExTRI2 (0 up, 6 down); PMID 28692058, 23312883, 19784072, 32195018
- SNAI2 (snail family transcriptional repressor 2): ExTRI2 (0 up, 3 down); PMID 23312883, 32195018
- SQSTM1 (sequestosome 1): ExTRI2 (0 up, 2 down); PMID 32195018
- STAT3 (signal transducer and activator of transcription 3): ExTRI2 (0 up, 2 down); PMID 22200873, 26891257
- TFEB (transcription factor EB): ExTRI2; PMID 33100324
- THY1 (Thy-1 cell surface antigen): ExTRI2; PMID 27031966
- TLR4 (toll like receptor 4): ExTRI2; PMID 19946272
- TWIST1 (twist family bHLH transcription factor 1): ExTRI2 (0 up, 2 down); PMID 25445583, 32195018
- UCP1 (uncoupling protein 1): ExTRI2 (0 up, 2 down); PMID 27031966
- VEGFC (vascular endothelial growth factor C): ExTRI2; PMID 22986533
- VIM (vimentin): ExTRI2; PMID 32195018
- WT1 (WT1 transcription factor): ExTRI2; PMID 17259349
- YBX1 (Y-box binding protein 1): ExTRI2 (0 up, 4 down); PMID 19318582

Targets with no sign in the literature, given a negative sign by the database's default rules (10):
- CCL5 (C-C motif chemokine ligand 5): ExTRI2; PMID 33304903
- CXCL10 (C-X-C motif chemokine ligand 10): ExTRI2; PMID 33304903
- EIF4E (eukaryotic translation initiation factor 4E): ExTRI2; PMID 20359850
- EIF4G1 (eukaryotic translation initiation factor 4 gamma 1): ExTRI2; PMID 12482958
- GLS (glutaminase): ExTRI2; PMID 28644433
- IL5 (interleukin 5): ExTRI2; PMID 33304903
- MYB (MYB proto-oncogene, transcription factor): ExTRI2; PMID 21643008
- TPCN1 (two pore segment channel 1): ExTRI2; PMID 26063221
- UBE2S (ubiquitin conjugating enzyme E2 S): ExTRI2; PMID 25928036
- VEGFA (vascular endothelial growth factor A): ExTRI2; PMID 33304903
